MNXR146629: UDP N acetylmuramoyl L alanyl D glutamate lysine synthetase alpha glutamate

Reaction: L-lysine + ATP + UDP-N-acetyl-alpha-D-muramoyl-L-alanyl-D-glutamate = ADP + UDP-N-acetylmuramoyl-L-alanyl-D-glutamyl-L-lysine + phosphate
Not balanced or not checked.
Compounds:
- L-lysine (MNXM1364268; chebi:32551), C6H15N2O2, charge 1, SMILES [NH3+]CCCC[C@H]([NH3+])C(=O)[O-]
- ATP (MNXM3; chebi:30616), C10H12N5O13P3, charge -4, SMILES NC1=NC=NC2=C1N=CN2[C@@H]1O[C@H](COP(=O)([O-])OP(=O)([O-])OP(=O)([O-])[O-])[C@@H](O)[C@H]1O
- UDP-N-acetyl-alpha-D-muramoyl-L-alanyl-D-glutamate (MNXM741611; chebi:83900), C28H39N5O23P2, charge -4, SMILES CC(=O)N[C@H]1[C@@H](OP(=O)([O-])OP(=O)([O-])OC[C@H]2O[C@@H](N3C=CC(=O)NC3=O)[C@H](O)[C@@H]2O)O[C@H](CO)[C@@H](O)[C@@H]1O[C@H](C)C(=O)N[C@@H](C)C(=O)N[C@H](CCC(=O)[O-])C(=O)[O-]
- ADP (MNXM40333; chebi:456216), C10H12N5O10P2, charge -3, SMILES NC1=NC=NC2=C1N=CN2[C@@H]1O[C@H](COP(=O)([O-])OP(=O)([O-])[O-])[C@@H](O)[C@H]1O
- UDP-N-acetylmuramoyl-L-alanyl-D-glutamyl-L-lysine (MNXM739166; biggM:uAgl)
- phosphate (MNXM9; chebi:43474), HO4P, charge -2, SMILES [H]OP(=O)([O-])[O-]
EC numbers: 6.3.2.7 (UDP-N-acetylmuramoyl-L-alanyl-D-glutamate--L-lysine ligase)

The same reaction in each source database:
- BiGG UAAGLS1: ADP C10H12N5O10P2 + H+ + Phosphate + UDP-N-acetylmuramoyl-L-alanyl-D-glutamyl-L-lysine = ATP C10H12N5O13P3 + L-Lysine + UDP-N-acetylmuramoyl-L-alanyl-D-glutamate
- BiGG UAAGLS1_1 (UDP N acetylmuramoyl L alanyl D glutamate lysine synthetase alpha glutamate): ADP C10H12N5O10P2 + 2 H+ + Phosphate + UDP-N-acetylmuramoyl-L-alanyl-D-glutamyl-L-lysine = ATP C10H12N5O13P3 + L-Lysine + UDP-N-acetylmuramoyl-L-alanyl-D-glutamate
